Pathway: UMP biosynthesis via salvage pathway
Organism: Mycobacterium tuberculosis (strain ATCC 25618 / H37Rv)

Class: Pyrimidine metabolism

Sub-pathway: UMP from uracil
Step 1 of 1: Uracil phosphoribosyltransferase, gene upp (Rv3309c), UniProt P9WFF3, EC 2.4.2.9
  UMP + diphosphate = 5-phospho-alpha-D-ribose 1-diphosphate + uracil [RHEA:13017]
  Cofactors: Mg(2+)
  Regulation: Allosterically activated by GTP.
  Function: Catalyzes the conversion of uracil and 5-phospho-alpha-D-ribose 1-diphosphate (PRPP) to UMP and diphosphate.
  Evidence for the pathway: by sequence model
